Type: peptide, approved drug

Targets:
GIP receptor [GIPR] (agonist; pKi 9.9; human; PMID 30473097)
GLP-1 receptor [GLP1R] (agonist; pKi 8.4; human; PMID 30473097)

Ligand: tirzepatide